DRD2: pathway-derived functional interactions
Reactome functional interaction network. Organism: Homo sapiens.

DRD2 is acted on by [catalysis, same complex] GRK2.
DRD2 is acted on by [catalysis] GRK1, GRK3, GRK4, GRK5, GRK6, GRK7.
DRD2 is acted on by [expression control] REST.
DRD2 is functionally linked, without direction, to [same complex, shared input] ARRB1, ARRB2, GNAI1, GNAI2, GNAI3, GNAO1, GNG10, GNG12, GNG13, GNG2, GNG3, GNG4, GNG5, GNG7, GNG8, GNGT1, GNGT2.
DRD2 is functionally linked, without direction, to [same complex] NCS1.